2-nitrophenol,NADPH:oxygen 2-oxidoreductase (2-hydroxylating, nitrite-forming)
KEGG reaction R00828

Equation:
2-Nitrophenol + Oxygen + 2 NADPH + 2 H+ <=> Catechol + Nitrite + 2 NADP+ + H2O

Compounds:
- H2O (C00001, H2O)
- NADPH (C00005, C21H30N7O17P3)
- NADP+ (C00006, C21H29N7O17P3)
- Oxygen (C00007, O2)
- H+ (C00080, H)
- Nitrite (C00088, HNO2)
- Catechol (C00090, C6H6O2)
- 2-Nitrophenol (C01988, C6H5NO3)

Substrate-product pairs:
- NADPH / NADP+ (RC00001)
- Catechol / 2-Nitrophenol (RC00393)

Enzymes:
- 2-nitrophenol 2-monooxygenase (EC 1.14.13.31)

Comment:
- two-step reaction (see R13718+R13719)

Cross-references:
- RHEA: 19460

References:
- Zeyer J and Kocher HP. Purification and characterization of a bacterial nitrophenol oxygenase which converts ortho-nitrophenol to catechol and nitrite. J Bacteriol 170:1789-94 (1988) PMID:3350791
